Pathway figure: Sympathetic and parasympathetic innervation of the coeliac and superior mesenteric plexus ganglia, and immune and cytokine mechanisms in cholinergic anti-inflammatory pathway
Paper: Neuroendorine and Epigentic Mechanisms Subserving Autonomic Imbalance and HPA Dysfunction in the Metabolic Syndrome. Erwin Lemche, et al. Front Neurosci. 2016;10:142. PMC4830841, F1

Caption: Sympathetic and parasympathetic innervation of the coeliac and superior mesenteric plexus ganglia, and immune and cytokine mechanisms in cholinergic anti-inflammatory pathway. The acetylcholinergic anti-inflammatory pathway, the efferent arc of the inflammatory reflex (Section Inflammation and Arterial Rigidity; Tracey, ) converging in the spleen, has been discussed under the aspect of being a target for possible interventions counteracting autonomic imbalance in the metabolic syndrome related to chronic inflammation. Schematically depicted are innervations from the sympathetic and parasympathetic branches of the ANS, with their transmitters, into organ systems relevant for MetS. Left part panel (A): efferent fibers in the sympathetic branch with adrenoceptor type. Middle part panel (B): mixed sympathetic and vagal fiber connections into the coeliac and the superior mesenteric plexus ganglia innervating liver, pancreas and spleen. Right part panel (C): efferent fibers in the parasympathetic branch of the ANS. The insert panel (D) to the outer right hand side illustrates schematically the role of vagus stimulation-derived, yet noradrenergic transmission into liver and spleen, and the acetylcholinergic transmission between CD4+ T helper cells and macrophages in the spleen. Vagus departs the brainstem as its cranial nerve X, and vagal efferent outflow regulates visceral organs by counterbalancing sympathoexcitation, inhibiting cytokine release, and safeguarding against inflammatory damage to liver, pancreas, spleen, lungs, or kidneys in endotoxaemic states. The outflow of the vagus nerve triggers adrenergic neurons in the coeliac ganglion innervating the spleen further to liver and pancreas. Vagal influence to spleen T lymphocytes stimulates the release of the neurotransmitter acetylcholine (ACh), and activation of the α7 subunit of the nicotinic ACh receptor (α7 nAChR; Section Inflammation and Arterial Rigidity) expressed on cell membranes of splenic macrophages and other cytokine secreting cells. Vagal tone attenuates here production of the inflammatory response cytokine tumor necrosis factor alpha (TNFα) reciprocally related to sympathoexcitation (Zhang et al., ; Kisiswa et al., ). In the liver, noradrenergic innervation signals hepatic innate natural killer T cells (iNKT) (Van Kaer et al., ) to exert systemic immunosuppression. Increasing the vagal tone there induces a shift from pro-inflammatory T helper cell type 1 (TH1) cytokines such as interferon-γ (IFN-γ) to anti-inflammatory TH2-type cytokines, such as interleukin-10 (IL-10) (Tracey, , ; Rosas-Ballina et al., , ; Trakhtenberg and Goldberg, ). PVNH hypothalamic insulin promoter expressing neurons downregulate postprandial inflammation through cholinergic signaling in the spleen mediated by vagal outflow to the spleen, whereas vagotomy results in T2DM (Carvalheira et al., ; Wang L. et al., ). Vagus stimulation approaches for increasing vagal tone would therefore aim to counterbalance prolonged sympathoexcitation in MetS by supporting parasympathetic output. These could comprise, but are not limited to, device-based, pharmacological, and/or psychotherapeutic intervention approaches. With the advent of wearable transcutaneous stimulation devices, vagus nerve stimulation has become a convenient neuropsychological intervention method (Van Leusden et al., ). Drug discovery is still required to identify non-steroidal anti-inflammatory substances targeting the cholinergic pathway either peripherally (such as nicotinic α7 nAChR agonist applications) and/or centrally (such as CNI-1493), or existing TNFα antagonists such as infliximab or etanercept. Possible behavioral interventions: Guided physical activity trainings, mindfulness-based psychotherapies, psychosomatic body-relaxation and/or balancing techniques, biofeedback training. Other: immunotherapy yet to be developed (Van Kaer et al., ). Medical illustrations by Corinna Naujok, Charité Media Centre Berlin, Virchow Campus.
